iSDY_1059: Aromatic Acid Breakdown
Organism: Shigella dysenteriae Sd197
1 reaction and 2 genes.

reaction | equation | compartment | EC | gene rule | PMID
Phenylacetic acid transport via outer membrane porin | Phenylacetic acid [extracellular space] ⇌ Phenylacetic acid [periplasm] | several | - | ompF [SDY_2328] or ompC [SDY_0861] | -

Genes: ompF, ompC